Cephalosporin C biosynthesis in Streptomyces clavuligerus

Class: Antibiotic biosynthesis

Member: Isopenicillin N epimerase, gene cefD, UniProt P18549, EC 5.1.1.17
  isopenicillin N = penicillin N [RHEA:20033]
  Cofactors: pyridoxal 5'-phosphate
  Function: Catalyzes the reversible isomerization between isopenicillin N and penicillin N.
Member: Deacetoxycephalosporin C synthase, gene cefE, UniProt P18548, EC 1.14.20.1
  penicillin N + 2-oxoglutarate + O2 = deacetoxycephalosporin C + succinate + CO2 + H2O [RHEA:20748]
  Cofactors: Fe cation, L-ascorbate
  Function: Catalyzes the step from penicillin N to deacetoxy-cephalosporin C.
Member: Deacetoxycephalosporin C hydroxylase, gene cefF, UniProt P42220, EC 1.14.11.26
  deacetoxycephalosporin C + 2-oxoglutarate + O2 = deacetylcephalosporin C + succinate + CO2 [RHEA:16805]
  Cofactors: Fe cation
  Function: Hydroxylation of desacetoxicephalosporin C in 3'position to form deacetylcephalosporin C.
